Ortholog: perosamine synthetase
KEGG ortholog K13010
Symbol: per, rfbE
EC: 2.6.1.102

[Reactions catalysed]
* GDP-4-amino-4,6-dideoxy-alpha-D-mannose + 2-Oxoglutarate <=> GDP-4-dehydro-6-deoxy-D-mannose + L-Glutamate (R10460)

[Pathways]
* O-Antigen nucleotide sugar biosynthesis (map00541)
* Metabolic pathways (map01100)
* Biosynthesis of nucleotide sugars (map01250)

[Modules]
* GDP-D-Rha4N biosynthesis, Fru-6P => GDP-D-Rha4N (M01006)
* GDP-D-Rha4NAc biosynthesis, GDP-Man => GDP-D-Rha4N => GDP-D-Rha4NAc (M01020)
* GDP-D-Rha4NFormyl biosynthesis, GDP-Man => GDP-D-Rha4N => GDP-D-Rha4NFormyl (M01034)

[Functional classification]
* KEGG Orthology (KO) > Brite Hierarchies > Protein families: metabolism > Amino acid related enzymes
* Enzymes > 2. Transferases > 2.6  Transferring nitrogenous groups > 2.6.1  Transaminases > 2.6.1.102  GDP-perosamine synthase
* Amino acid related enzymes > Aminotransferase (transaminase) > Others

[Genes in model organisms]
* Synechocystis sp. PCC 6803: spsC

[Cross-references]
* COG: COG0399

[References]
* Godfroid F et al. Identification of the perosamine synthetase gene of Brucella melitensis 16M and involvement of lipopolysaccharide O side chain in Brucella survival in mice and in macrophages. Infect Immun 66:5485-93 (1998) PMID:9784561
